Left side:
- (1H-indol-3-yl)-N-methylmethanamine [3-(methylaminomethyl)indole(1+)]: CHEBI:136515; formula C10H13N2, charge 1; SMILES C[NH2+]Cc1c[nH]c2ccccc12
- S-adenosyl-L-methionine [S-adenosyl-L-methionine zwitterion]: CHEBI:59789; formula C15H23N6O5S, charge 1; SMILES C[S+](CC[C@H]([NH3+])C(=O)[O-])C[C@H]1O[C@@H](n2cnc3c(N)ncnc32)[C@H](O)[C@@H]1O
Right side:
- gramine [gramine(1+)]: CHEBI:136516; formula C11H15N2, charge 1; SMILES C[NH+](C)Cc1c[nH]c2ccccc12
- S-adenosyl-L-homocysteine [S-adenosyl-L-homocysteine zwitterion]: CHEBI:57856; formula C14H20N6O5S, charge 0; SMILES Nc1ncnc2c1ncn2[C@@H]1O[C@H](CSCC[C@H]([NH3+])C(=O)[O-])[C@@H](O)[C@H]1O
- H(+) [hydron]: CHEBI:15378; formula H, charge 1; SMILES [H+]
Reaction SMILES (left to right): C[NH2+]CC1=CNC2=CC=CC=C12.C[S+](CC[C@H]([NH3+])C(=O)[O-])C[C@H]1O[C@@H](N2C=NC3=C2N=CN=C3N)[C@H](O)[C@@H]1O>>C[NH+](C)CC1=CNC2=CC=CC=C12.NC1=NC=NC2=C1N=CN2[C@@H]1O[C@H](CSCC[C@H]([NH3+])C(=O)[O-])[C@@H](O)[C@H]1O.[H+]
Status: approved, chemically balanced.

Literature: PMID:16664431, PMID:16930646

These participants make up RHEA:52272: (1H-indol-3-yl)-N-methylmethanamine + S-adenosyl-L-methionine = gramine + S-adenosyl-L-homocysteine + H(+)
Cross-references: MetaCyc RXN-8687; KEGG R11699
Comment: RHEA:52272 part of RHEA:52264
